DACTs (dapper, antagonist of beta-catenin, homolog)
Signalling relations curated in SPIKE. Organism: Homo sapiens.
Dpr1, the ortholog of Xenopus Dpr, inhibits Wnt signaling. We have identified the regions responsible for the Dpr-Dvl interaction in both proteins and found that the interaction interface is formed between the DEP (Dishevelled, Egl-10, and pleckstrin) domain of Dvl and the central and the C-terminal regions of Dpr1

- Family with members: DACT3, DACT2, DACT1
- Downstream: DACTs inhibits (-) DVL by physical interaction [Zhang 2006, PMID 16446366]
- Interacts with: CSNK1E (IP) [PMID 21718540]; DVL (IP) [PMID 21718540]; PRKC (IP) [PMID 21718540]; PKA (PRKA) [PMID 21718540]; CSNK1D (IP) [PMID 21718540]; VANGL (IP) [PMID 21718540]; DVL1 [PMID 11970895, 16446366]